Pde3a (MGI:MGI:1860764)
GO-CAM causal activity model. Organism: Mus musculus.

Annotated activities:
- Pde3a has 3',5'-cyclic-AMP phosphodiesterase activity [direct assay: PMID 11420239]
- Pde3a acts causally upstream of or within positive regulation of oocyte development [genetic interaction: PMID 19474061]
- Pde3a acts causally upstream of or within oocyte maturation (results in maturation of oocyte) [direct assay: PMID 11420239]
- Pde3a acts causally upstream of or within response to xenobiotic stimulus [direct assay: PMID 11420239]
- Pde3a acts causally upstream of or within regulation of meiotic nuclear division [direct assay: PMID 11420239]
Other statements:
- Pde3a (located in cytosol) [direct assay: PMID 23008439]
- Pde3a (located in membrane) [direct assay: PMID 23008439]